NTHL1: pathway-derived functional interactions
Reactome functional interaction network. Organism: Homo sapiens.

NTHL1 is acted on by [expression control] TP53.
NTHL1 is functionally linked, without direction, to [shared input] APEX1.